Pathway figure: Development of functional nanomedicines for tumor associated macrophages-focused cancer immunotherapy
Paper: Development of functional nanomedicines for tumor associated macrophages-focused cancer immunotherapy. Xiao Wei, et al. Theranostics. 2022;12(18):7821-7852. PMC9706587, F9
Possible Homo sapiens genes, matched automatically to the figure's text: CD47, SIRPA, HPT, CSF1R, CPP
Possible Mus musculus genes, matched automatically to the figure's text: Cd47, Sirpa, oh, Csf1r, rol, pf

Caption: (A) Schematics show that simultaneous activation of the CSF1R pathway and the CD47-SIRPα pathway by cancer cells resulting in M2 polarized protumorigenic macrophages. (B) Schematics show deterministic co-delivery of DNTs to the M2 polarized macrophage leads to concurrent inhibition of CSF1R and SHP2, which results in repolarization of macrophages to an antitumorigenic M1 phenotype while simultaneously increasing the phagocytic index. Adapted with permission from , copyright 2019 WILEY-VCH Verlag GmbH & Co. KGaA, Weinheim. (C) Preparation of HPT-PF NPs loading with Cas9/sgRNA and pIL-12 plasmids. (D) Schematic illustration of MMP2/9 response and CPP-mediated tumor targeting of HPT-PF NPs, and IL-12 production and Cas9/sgRNA complexes-induced CD47 knockout by the transfection of Cas9/sgRNA and pIL-12 plasmids in melanoma cells. (E) Schematics show that the combination of CD47 blockade with IL-12 production synergistically promotes the M1-polarized TAMs for enhanced phagocytosis and secretion of inflammatory factors to elicit TAM-mediated immunotherapy. Adapted with permission from , copyright 2021 Elsevier Ltd. Abbreviations: MCSF: macrophage colony stimulating factor; CSF1-R: colony stimulating factor 1 receptor; SIRPα: signal regulatory protein α; SHP: Src homology region 2 (SH2) domain-phosphatase; PF: fluorinated polyethylenimine; HPT: hyaluronic acid-polyethylene glycol-tumor microenvironment sensitive peptides; CPP: cell-penetrating peptides; MMP-2/9: matrix metalloproteinases-2/9.
